Exercise inhibits JNK pathway activation and lipotoxicity via macrophage migration inhibitory factor in nonalcoholic fatty liver disease
Exercise inhibits JNK pathway activation and lipotoxicity via macrophage migration inhibitory factor in nonalcoholic fatty liver disease. Ni Cui, et al. Front Endocrinol (Lausanne). 2022;13:961231. PMC9485555, F8

Proposed pathway of exercise’s effects on HFD-induced lipotoxicity. Excessive intake of dietary lipids induced metabolic disorders of free fatty acids (FFAs) and induced the activation of JNK-mediated apoptosis in the liver. However, our data show that exercise training alleviates hepatic lipotoxicity and suppresses the JNK pathway through enhancing MIF signaling. Thus, we conclude that exercise inhibits JNK pathway activation and lipotoxicity via MIF in NAFLD.

Possible Homo sapiens genes, matched automatically to the figure's text: FAS, CD36, ACOX1, BAD, BCL2, MIF, CD74
